enabled by crbn Drer
Organism: Danio rerio
Type: Gene Ontology causal activity model
Gene products: crbn

Steps, upstream to downstream:
1. activity of crbn [PMID 31055217]
   is causally upstream of, positive effect (+) step 2 (cell population proliferation) [PMID 31055217]

2. cell population proliferation
   occurs in: neuronal stem cell [PMID 31055217]; brain [PMID 31055217]